Left side:
- an N-acyl-15-methylhexadecasphing-4-enine [N-acyl-15-methylhexadecasphing-4-enine]: CHEBI:70846; formula C18H34NO3R, charge 0; SMILES *C(=O)N[C@@H](CO)[C@H](O)/C=C/CCCCCCCCCC(C)C
- ATP [ATP(4−)]: CHEBI:30616; formula C10H12N5O13P3, charge -4; SMILES Nc1ncnc2c1ncn2[C@@H]1O[C@H](COP(=O)([O-])OP(=O)([O-])OP(=O)([O-])[O-])[C@@H](O)[C@H]1O
Right side:
- an N-acyl-15-methylhexadecasphing-4-enine-1-phosphate [N-acyl-15-methylhexadecasphing-4-enine-1-phosphate(2−)]: CHEBI:71156; formula C18H33NO6PR, charge -2; SMILES *C(=O)N[C@@H](COP(=O)([O-])[O-])[C@H](O)/C=C/CCCCCCCCCC(C)C
- ADP [ADP(3−)]: CHEBI:456216; formula C10H12N5O10P2, charge -3; SMILES Nc1ncnc2c1ncn2[C@@H]1O[C@H](COP(=O)([O-])OP(=O)([O-])[O-])[C@@H](O)[C@H]1O
- H(+) [hydron]: CHEBI:15378; formula H, charge 1; SMILES [H+]
Reaction SMILES (left to right): *C(=O)N[C@@H](CO)[C@H](O)/C=C/CCCCCCCCCC(C)C.NC1=NC=NC2=C1N=CN2[C@@H]1O[C@H](COP(=O)([O-])OP(=O)([O-])OP(=O)([O-])[O-])[C@@H](O)[C@H]1O>>*C(=O)N[C@@H](COP(=O)([O-])[O-])[C@H](O)/C=C/CCCCCCCCCC(C)C.NC1=NC=NC2=C1N=CN2[C@@H]1O[C@H](COP(=O)([O-])OP(=O)([O-])[O-])[C@@H](O)[C@H]1O.[H+]
Status: approved, chemically balanced.

Enzymes curated in Swiss-Prot (1 proteins, 1 organisms):
- Caenorhabditis elegans: cerk-1, Ceramide kinase 1 (Q9TZI1; physiological direction left-to-right; curator inference)

These participants make up RHEA:34751: an N-acyl-15-methylhexadecasphing-4-enine + ATP = an N-acyl-15-methylhexadecasphing-4-enine-1-phosphate + ADP + H(+)
Specific form of: an N-acyl-sphingoid base + ATP = an N-acylsphingoid base 1-phosphate + ADP + H(+) (RHEA:81587)
